Reaction: H2O2 (MNXM732620) + R'C(R)S-S(R)CR' (MNXM736909) = O2 (MNXM735438) + 2 R'C(R)SH (MNXM737762)
Mass and charge balanced.
Compounds:
- H2O2 (MNXM732620; chebi:16240), H2O2, charge 0, SMILES [H]OO[H]
- R'C(R)S-S(R)CR' (MNXM736909; chebi:17412), C2H2S2*4, charge 0, SMILES [*]C([*])SSC([*])[*]
- O2 (MNXM735438; chebi:15379), O2, charge 0, SMILES O=O
- R'C(R)SH (MNXM737762; chebi:16520), CH2S*2, charge 0, SMILES [*]C([*])S

The same reaction in each source database:
- KEGG: Oxygen + 2 R'C(R)SH <=> R'C(R)S-S(R)CR' + Hydrogen peroxide
- Rhea: 2 R'C(R)SH + O2 = R'C(R)S-S(R)CR' + H2O2

Names: thiol:oxygen oxidoreductase; thiol oxidase
EC numbers: 1.8.3.2 (thiol oxidase)
Source identifiers: KEGG R00057, Rhea 17357
MetaNetX MNXR146836
